Reaction: 2-oxoglutarate + H(+) + NADPH + L-arginine = D-nopaline + NADP(+) + H2O
Mass and charge balanced.

The same reaction in each source database:
- BiGG: 2-Oxoglutarate + L-Arginine + H+ + Nicotinamide adenine dinucleotide phosphate - reduced = H2O H2O + Nicotinamide adenine dinucleotide phosphate + D-Nopaline
- KEGG: Nopaline + NADP+ + H2O <=> L-Arginine + 2-Oxoglutarate + NADPH + H+
- MetaCyc: D-nopaline + NADP+ + H2O <= L-arginine + 2-oxoglutarate + NADPH + H+
- Rhea: D-nopaline + NADP(+) + H2O = L-arginine + 2-oxoglutarate + NADPH + H(+)
- ModelSEED: H2O + NADP + D-Nopaline = NADPH + 2-Oxoglutarate + L-Arginine + H+

Names: D-nopaline dehydrogenase; N2-(D-1,3-dicarboxypropyl)-L-arginine:NADP+ oxidoreductase (L-arginine-forming); D-nopaline:NADP+ oxidoreductase (L-arginine-forming); 2-N-(D-1,3-dicarboxypropyl)-L-arginine:NADP+ oxidoreductase (L-arginine-forming); D-nopaline synthase; NOS; R00563; nopaline dehydrogenase; nopaline synthase
EC numbers: 1.5.1.19 (D-nopaline dehydrogenase)
Source identifiers: BiGG NOPD, KEGG R00563, MetaCyc 1.5.1.19-RXN, Rhea 19637, ModelSEED rxn00403
MetaNetX MNXR101999
